S-adenosyl-L-methionine:erythromycin-C 3''-O-methyltransferase
KEGG reaction R05520

[Equation]
S-Adenosyl-L-methionine + Erythromycin C <=> S-Adenosyl-L-homocysteine + Erythromycin

[Compounds]
- S-Adenosyl-L-methionine (C00019, C15H22N6O5S)
- S-Adenosyl-L-homocysteine (C00021, C14H20N6O5S)
- Erythromycin (C01912, C37H67NO13)
- Erythromycin C (C06616, C36H65NO13)

[Substrate-product pairs]
- S-Adenosyl-L-methionine / S-Adenosyl-L-homocysteine (RC00003)
- Erythromycin / Erythromycin C (RC01324)

[Pathways]
- Biosynthesis of 12-, 14- and 16-membered macrolides (map00522)
- Metabolic pathways (map01100)
- Biosynthesis of secondary metabolites (map01110)

[Modules]
- Erythromycin biosynthesis, propanoyl-CoA + methylmalonyl-CoA => deoxyerythronolide B => erythromycin A/B (M00774)

[Enzymes]
- erythromycin 3''-O-methyltransferase (EC 2.1.1.254)

[Orthologs]
- erythromycin 3''-O-methyltransferase (eryG, K14369)

[Comment]
- EryG: O-methyltransferase

[Cross-references]
- RHEA: 32650

[References]
- Summers RG et al. Sequencing and mutagenesis of genes from the erythromycin biosynthetic gene cluster of Saccharopolyspora erythraea that are involved in L-mycarose and D-desosamine production. Microbiology 143:3251-62 (1997) PMID:9353926
- Haydock SF et al. Cloning and sequence analysis of genes involved in erythromycin biosynthesis in Saccharopolyspora erythraea: sequence similarities between EryG and a family of S-adenosylmethionine-dependent methyltransferases. Mol Gen Genet 230:120-8 (1991) PMID:1840640
